WD repeat and SOCS box-containing protein 1 (gene WSB1, UniProt Q9Y6I7, HMDBP13671); also called WSB-1, SOCS box-containing WD protein SWiP-1

Organism: Homo sapiens
Specific function: Probable substrate-recognition component of a SCF-like ECS (Elongin-Cullin-SOCS-box protein) E3 ubiquitin ligase complex which mediates the ubiquitination and subsequent proteasomal degradation of target proteins. Recognizes type II iodothyronine deiodinase/DIO2. Confers constitutive instability to HIPK2 through proteasomal degradation.
Domains: WD40 (PF00400), SOCS_box (PF07525)

Pathways
protein ubiquitination

Associated metabolites
Iodothyronine

Gene Ontology
Biological process: protein polyubiquitination; post-translational protein modification; intracellular signal transduction
Cellular component: cytosol

References
PMID 15489334, PMID 10931946, PMID 11230166, PMID 17974005, PMID 15601820, PMID 10354473, PMID 15965468, PMID 18093972